EC 3.5.1.5: urease

Reaction catalysed:
- urea + 2 H2O + H(+) = hydrogencarbonate + 2 NH4(+)
Comments:
- A nickel protein.
- Urease catalyzes the hydrolysis of urea to yield ammonia and carbamate, which spontaneously hydrolyzes to form carbonic acid and a second molecule of ammonia.
- In aqueous solutions the products convert to ammonium and hydrogen carbonate.
- The enzyme is widespread and is found in many bacteria, some archaea, and many eukaryotes, including plants, some invertebrates, and numerous eukaryotic microorganisms.
- Urease is one of the earlier enzymes to be studied, first obtained In 1874, and named urease in 1890.
- The crystallization of urease in 1926 was a significant landmark in biochemistry, showing for the first time ever that enzymes are proteins and can be crystallized.
- In 1975 it was found that the enzyme contains nickel ions in its active site.
Class: Hydrolases (EC 3.-.-.-) > Acting on carbon-nitrogen bonds, other than peptide bonds (EC 3.5.-.-) > In linear amides (EC 3.5.1.-)
Rhea reactions: urea + 2 H2O + H(+) = hydrogencarbonate + 2 NH4(+) (RHEA:20557)
Cofactors recorded on its proteins: Ni cation (270), Ni(2+) (8)
Pathways recorded on its proteins:
- Nitrogen metabolism; urea degradation; CO(2) and NH(3) from urea (urease route) (827)

Swiss-Prot proteins (827 in 318 organisms):
- Acaryochloris marina (strain MBIC 11017): ureB (B0C793), ureA (B0C791)
- Acetivibrio thermocellus (strain ATCC 27405 / DSM 1237 / JCM 9322 / NBRC 103400 / NCIMB 10682 / NRRL B-4536 / VPI 7372) (Clostridium thermocellum): ureC (A3DGF8), ureB (A3DGF9), ureA (A3DGG0)
- Acinetobacter baumannii (strain AB0057): ureB (B7I8T4), ureA (B7I8T3)
- Acinetobacter baumannii (strain AB307-0294): ureB (B7GXU4), ureA (B7GXU5)
- Acinetobacter baumannii (strain ACICU): ureB (B2HVR9), ureA (B2HVR8)
- Acinetobacter baumannii (strain ATCC 17978 / DSM 105126 / CIP 53.77 / LMG 1025 / NCDC KC755 / 5377): ureB (A3M3F1), ureA (A3M3F0)
- Acinetobacter baumannii (strain AYE): ureB (B0V9P6), ureA (B0V9P7)
- Acinetobacter baumannii (strain SDF): ureB (B0VSC1), ureA (B0VSC2)
- Acinetobacter baylyi (strain ATCC 33305 / BD413 / ADP1): ureC (Q6FD83), ureB (Q6FD84), ureA (Q6FD85)
- Actinobacillus pleuropneumoniae (Haemophilus pleuropneumoniae): ureC (O54420), ureB (O54419), ureA (O54418)
- Actinobacillus pleuropneumoniae serotype 3 (strain JL03): ureC (B0BRU2), ureB (B0BRU3), ureA (B0BRU4)
- Actinobacillus pleuropneumoniae serotype 5b (strain L20): ureC (A3N2R4), ureB (A3N2R5), ureA (A3N2R6)
- Actinobacillus pleuropneumoniae serotype 7 (strain AP76): ureC (B3H2L3), ureB (B3H2L4), ureA (B3H2L5)
- Actinomyces naeslundii: ureA (Q9Z395)
- Agrobacterium fabrum (strain C58 / ATCC 33970) (Agrobacterium tumefaciens (strain C58)): ureC (Q8UCT2), ureB (Q8UCS8), ureA (Q8UCS6)
- Albidiferax ferrireducens (strain ATCC BAA-621 / DSM 15236 / T118) (Rhodoferax ferrireducens): ureC (Q21SZ2), ureB (Q21SZ4), ureA (Q21SZ5)
- Alcanivorax borkumensis (strain ATCC 700651 / DSM 11573 / NCIMB 13689 / SK2): ureC (Q0VKY1), ureB (Q0VKY0), ureA (Q0VKX9)
- Aliarcobacter butzleri (strain RM4018) (Arcobacter butzleri): ureB (A8ESZ8)
- Aliivibrio fischeri (strain ATCC 700601 / ES114) (Vibrio fischeri): ureC (Q5E728), ureB (Q5E727), ureA (Q5E726)
- Aliivibrio fischeri (strain MJ11) (Vibrio fischeri): ureC (B5FBC6), ureB (B5FBC7), ureA (B5FBC8)
- Alkalilimnicola ehrlichii (strain ATCC BAA-1101 / DSM 17681 / MLHE-1): ureB (Q0AC99), ureA (Q0ACA0)
- Alteromonas mediterranea (strain DSM 17117 / CIP 110805 / LMG 28347 / Deep ecotype): ureC (B4RSX9), ureB (B4RSX8), ureA (B4RSX7)
- Anaeromyxobacter sp. (strain Fw109-5): ureC (A7HHN1)
- Anaeromyxobacter sp. (strain K): ureC (B4UFU2)
- Arabidopsis thaliana (Mouse-ear cress): URE (Q9SR52)
- Arthrobacter sp. (strain FB24): ureC (A0JRH4), ureB (A0JRH3), ureA (A0JRH2)
- Aspergillus fumigatus (strain ATCC MYA-4609 / CBS 101355 / FGSC A1100 / Af293) (Neosartorya fumigata): ure1 (Q6A3P9)
- Azoarcus olearius: ureC (A1KBB4), ureB (A1KBB5), ureA (A1KBB7)
- Azobacteroides pseudotrichonymphae genomovar. CFP2: ureC (B6YQL8)
- Azotobacter vinelandii (strain DJ / ATCC BAA-1303): ureB (C1DNK5), ureA (C1DNK6)
- Bacillus cereus (strain ATCC 10987 / NRS 248): ureC (Q733J6), ureB (Q733J5), ureA (Q733J4)
- Bacillus sp. (strain TB-90): ureC (Q07397), ureB (Q07398), ureA (Q07399)
- Bacillus subtilis (strain 168): ureC (P77837), ureB (P71035), ureA (P75030)
- Bacillus velezensis (strain DSM 23117 / BGSC 10A6 / LMG 26770 / FZB42) (Bacillus amyloliquefaciens subsp. plantarum): ureC (A7Z9N4), ureB (A7Z9N5)
- Beijerinckia indica subsp. indica (strain ATCC 9039 / DSM 1715 / NCIMB 8712): ureC (B2IIJ1)
- Blochmanniella floridana: ureC (Q7VRS6), ureB (Q7VRS5), ureA (Q7VRS4)
- Blochmanniella pennsylvanica (strain BPEN): ureC (Q492E9), ureB (Q492E8), ureA (Q492E7)
- Bordetella bronchiseptica (strain ATCC BAA-588 / NCTC 13252 / RB50) (Alcaligenes bronchisepticus): ureC (O08400), ureB (P0A4R2), ureA (P0A4U0)
- Bordetella parapertussis (strain 12822 / ATCC BAA-587 / NCTC 13253): ureC (Q7W417), ureB (P0A4R3), ureA (P0A4U1)
- Bordetella pertussis (strain Tohama I / ATCC BAA-589 / NCTC 13251): ureC (Q7VUD3), ureB (Q7VUD2), ureA (Q7VUD0)
- Bradyrhizobium diazoefficiens (strain JCM 10833 / BCRC 13528 / IAM 13628 / NBRC 14792 / USDA 110): ureC (Q89UG0), ureB (Q89UG2), ureA (Q89UG3)
- Bradyrhizobium sp. (strain BTAi1 / ATCC BAA-1182): ureB (A5ERV2)
- Bradyrhizobium sp. (strain ORS 278): ureB (A4YM26)
- Brucella abortus (strain 2308): ureC1 (Q2YPD5), ureC2 (Q2YQD8), ureB1 (Q2YPD6), ureB2 (Q2YQD9), ureA1 (Q2YPD7), ureA2 (Q2YQE0)
- Brucella abortus biovar 1 (strain 9-941): ureC1 (Q93T81), ureC2 (Q57CE8), ureB1 (P0C1D5), ureB2 (Q57CE9), ureA1 (P0C121), ureA2 (Q57CF0)
- Brucella melitensis biotype 1 (strain ATCC 23456 / CCUG 17765 / NCTC 10094 / 16M): ureC1 (Q8YF72), ureC2 (Q8YHZ8), ureB1 (Q7CNT2), ureB2 (Q8YHZ7), ureA1 (Q8YF71), ureA2 (Q8YHZ6)
- Brucella suis biovar 1 (strain 1330): ureC1 (Q8G2P8), ureC2 (Q8FZW2), ureB1 (Q8G2P9), ureB2 (Q8FZW3), ureA1 (Q8G2Q0), ureA2 (Q8FZW4)
- Burkholderia ambifaria (strain ATCC BAA-244 / DSM 16087 / CCUG 44356 / LMG 19182 / AMMD) (Burkholderia cepacia (strain AMMD)): ureC (Q0BHN5), ureB (Q0BHN4), ureA (Q0BHN3)
- Burkholderia ambifaria (strain MC40-6): ureC (B1YUF9), ureB (B1YUG0), ureA (B1YUG1)
- Burkholderia cenocepacia (strain ATCC BAA-245 / DSM 16553 / LMG 16656 / NCTC 13227 / J2315 / CF5610) (Burkholderia cepacia (strain J2315)): ureC (B4ECC7), ureB (B4ECC6), ureA (B4ECC5)
- Burkholderia cenocepacia (strain HI2424): ureC (A0K576), ureB (A0K577), ureA (A0K578)
- Burkholderia lata (strain ATCC 17760 / DSM 23089 / LMG 22485 / NCIMB 9086 / R18194 / 383): ureC (Q39IW3), ureB (Q39IW2), ureA (Q39IW1)
- Burkholderia mallei (strain ATCC 23344): ureC (Q62HS0), ureB (Q62HS1), ureA (Q62HS2)
- Burkholderia mallei (strain NCTC 10229): ureC (A2S996), ureB (A2S997), ureA (A2S998)
- Burkholderia mallei (strain NCTC 10247): ureC (A3MMV2), ureB (A3MMV1), ureA (A3MMV0)
- Burkholderia mallei (strain SAVP1): ureC (A1V1G6), ureB (A1V1G7), ureA (A1V1G8)
- Burkholderia multivorans (strain ATCC 17616 / 249): ureC (A9AF72), ureB (A9AF71), ureA (A9AF70)
- Burkholderia orbicola (strain AU 1054): ureC (Q1BYH2), ureB (Q1BYH1), ureA (Q1BYH0)
- Burkholderia orbicola (strain MC0-3): ureC (B1JX29), ureB (B1JX30), ureA (B1JX31)
- Burkholderia pseudomallei (strain 1106a): ureC (A3NYC9), ureB (A3NYC8), ureA (A3NYC7)
- Burkholderia pseudomallei (strain 1710b): ureC (Q3JPJ6), ureB (Q3JPJ7), ureA (Q3JPJ8)
- Burkholderia pseudomallei (strain 668): ureC (A3NCL7), ureB (A3NCL6), ureA (A3NCL5)
- Burkholderia pseudomallei (strain K96243): ureC (Q63RL3), ureB (Q63RL4), ureA (Q63RL5)
- Burkholderia thailandensis (strain ATCC 700388 / DSM 13276 / CCUG 48851 / CIP 106301 / E264): ureC (Q2SYF7), ureB (Q2SYF6), ureA (Q2SYF5)
- Burkholderia vietnamiensis (strain G4 / LMG 22486) (Burkholderia cepacia (strain R1808)): ureC (A4JC42), ureB (A4JC43), ureA (A4JC44)
- Caldicellulosiruptor saccharolyticus (strain ATCC 43494 / DSM 8903 / Tp8T 6331): ureC (A4XMA9)
- Campylobacter lari: ureB (Q5FB23), ureA (Q5FB24)
- Canavalia ensiformis (Jack bean) (Dolichos ensiformis): JBURE-II (E6Y5X0), P07374
- Cereibacter sphaeroides (strain ATCC 17023 / DSM 158 / JCM 6121 / CCUG 31486 / LMG 2827 / NBRC 12203 / NCIMB 8253 / ATH 2.4.1.) (Rhodobacter sphaeroides): ureC (Q3J154), ureB (Q3J151), ureA (Q9RFF5)
- Cereibacter sphaeroides (strain ATCC 17025 / ATH 2.4.3) (Rhodobacter sphaeroides): ureC (A4WR75), ureB (A4WR73), ureA (A4WR72)
- Cereibacter sphaeroides (strain ATCC 17029 / ATH 2.4.9) (Rhodobacter sphaeroides): ureC (A3PL38), ureB (A3PL41), ureA (A3PL42)
- Cereibacter sphaeroides (strain KD131 / KCTC 12085) (Rhodobacter sphaeroides): ureC (B9KK46), ureB (B9KK50), ureA (B9KK51)
- Chelativorans sp. (strain BNC1): ureC (Q11EW4), ureB (Q11EW5), ureA (Q11EW7)
- Chromohalobacter israelensis (strain ATCC BAA-138 / DSM 3043 / CIP 106854 / NCIMB 13768 / 1H11) (Chromohalobacter salexigens): ureB (Q1QV52), ureA (Q1QV51)
- Citrobacter koseri (strain ATCC BAA-895 / CDC 4225-83 / SGSC4696): ureC (A8APV0), ureB (A8APU9), ureA (A8APU8)
- Clostridium perfringens: ureC (P94669), ureB (P94668), ureA (P94667)
- Corynebacterium efficiens (strain DSM 44549 / YS-314 / AJ 12310 / JCM 11189 / NBRC 100395): ureC (Q8FQX2), ureB (Q8FQX3), ureA (Q8FQX4)
- Corynebacterium glutamicum (strain ATCC 13032 / DSM 20300 / JCM 1318 / BCRC 11384 / CCUG 27702 / LMG 3730 / NBRC 12168 / NCIMB 10025 / NRRL B-2784 / 534): ureC (Q79VJ3), ureB (Q79VJ4), ureA (Q9RHM6)
- Corynebacterium glutamicum (strain R): ureB (A4QA22), ureA (A4QA21)
- Corynebacterium kroppenstedtii (strain DSM 44385 / JCM 11950 / CIP 105744 / CCUG 35717): ureA (C4LIA9)
- Corynebacterium urealyticum (strain ATCC 43042 / DSM 7109): ureC (B1VHT2), ureA (B1VHT0)
- Cryptococcus deneoformans (strain B-3501A) (Cryptococcus neoformans var. neoformans serotype D): CNBL1900 (P0CS23)
- Cryptococcus deneoformans (strain JEC21 / ATCC MYA-565) (Cryptococcus neoformans var. neoformans serotype D): CNH01900 (P0CS22)
- Cryptococcus neoformans (strain H99 / ATCC 208821 / CBS 10515 / FGSC 9487) (Cryptococcus neoformans var. grubii serotype A): URE1 (O13465)
- Cupriavidus metallidurans (strain ATCC 43123 / DSM 2839 / NBRC 102507 / CH34) (Ralstonia metallidurans): ureB (Q1LPT0), ureA (Q1LPT2)
- Cupriavidus necator (strain ATCC 17699 / DSM 428 / KCTC 22496 / NCIMB 10442 / H16 / Stanier 337) (Ralstonia eutropha): ureC (Q0KCP6), ureB (Q0KCP7), ureA (O30334)
- Cupriavidus pinatubonensis (strain JMP 134 / LMG 1197) (Cupriavidus necator (strain JMP 134)): ureC (Q473Q9), ureB (Q473R0), ureA (Q473R2)
- Cupriavidus taiwanensis (strain DSM 17343 / BCRC 17206 / CCUG 44338 / CIP 107171 / LMG 19424 / R1) (Ralstonia taiwanensis (strain LMG 19424)): ureB (B3R401), ureA (B3R3Z9)
- Cyanothece sp. (strain PCC 7425 / ATCC 29141): ureC (B8HW50), ureB (B8HW51), ureA (B8HW52)
- Cytophaga hutchinsonii (strain ATCC 33406 / DSM 1761 / CIP 103989 / NBRC 15051 / NCIMB 9469 / D465): ureC (Q11VN3)
- Dechloromonas aromatica (strain RCB): ureC (Q47G55), ureB (Q47G54), ureA (Q47G53)
- Deinococcus radiodurans (strain ATCC 13939 / DSM 20539 / JCM 16871 / CCUG 27074 / LMG 4051 / NBRC 15346 / NCIMB 9279 / VKM B-1422 / R1): ureC (Q9RYJ4), ureAB (Q9RYJ3)
- Delftia acidovorans (strain DSM 14801 / SPH-1): ureC (A9BUC4), ureA (A9BUC7)
- Dinoroseobacter shibae (strain DSM 16493 / NCIMB 14021 / DFL 12): ureC (A8LRS0), ureB (A8LRS3), ureA (A8LRS4)
- Ectopseudomonas mendocina (strain ymp) (Pseudomonas mendocina): ureB (A4XQ45), ureA (A4XQ47)
- Edwardsiella ictaluri (strain 93-146): ureC (C5BBR6), ureA (C5BDC2)
- Enterobacter sp. (strain 638): ureC (A4WEJ5), ureB (A4WEJ4), ureA (A4WEJ3)
- Escherichia coli: ureC (Q03284), ureB (Q03283), ureA (Q03282)
- Escherichia coli O157:H7: ureC1 (Q8XAG0), ureB1 (Q8XAG1), ureA1 (Q8XAG2)
- Escherichia coli O157:H7 (strain EC4115 / EHEC): ureC (B5YUX3), ureB (B5YUX2), ureA (B5YUX1)
- Flavobacterium johnsoniae (strain ATCC 17061 / DSM 2064 / JCM 8514 / BCRC 14874 / CCUG 350202 / NBRC 14942 / NCIMB 11054 / UW101) (Cytophaga johnsonae): ureC (A5FAD1), ureB (A5FAD2), ureA (A5FAD3)
- Frankia alni (strain DSM 45986 / CECT 9034 / ACN14a): ureC (Q0RQS0), ureB (Q0RQR9), ureA (Q0RQR8)
- Frankia casuarinae (strain DSM 45818 / CECT 9043 / HFP020203 / CcI3): ureC (Q2JES6), ureB (Q2JES5), ureA (Q2JES4)
- Geobacillus kaustophilus (strain HTA426): ureC (Q5KYM1), ureB (Q5KYM0), ureA (Q5KYL9)
- Gillisella ampelina (strain ATCC BAA-846 / DSM 112012 / S4) (Agrobacterium vitis): ureC (B9JR81), ureB (B9JR84), ureA (B9JR86)
- Gloeothece citriformis (strain PCC 7424) (Cyanothece sp. (strain PCC 7424)): ureC (B7K912), ureB (B7K907), ureA (B7K906)
- Glycine max (Soybean) (Glycine hispida): EU4 (P08298)
- Granulibacter bethesdensis (strain ATCC BAA-1260 / CGDNIH1): ureB (Q0BQ41), ureA (Q0BQ42)
- Haemophilus influenzae (strain 86-028NP): ureC (Q4QN09), ureB (Q4QN08), ureA (Q4QN07)
- Haemophilus influenzae (strain ATCC 51907 / DSM 11121 / KW20 / Rd): ureC (P44391), ureB (P44392), ureA (P44393)
- Haemophilus influenzae (strain PittEE): ureC (A5U9V6), ureB (A5U9V5), ureA (A5U9V4)
- Haemophilus influenzae (strain PittGG): ureC (A5UH45), ureA (A5UH46)
- Hahella chejuensis (strain KCTC 2396): ureC (Q2SDQ1), ureB (Q2SDQ2), ureA (Q2SDQ3)
- Halalkalibacterium halodurans (strain ATCC BAA-125 / DSM 18197 / FERM 7344 / JCM 9153 / C-125) (Bacillus halodurans): ureC (Q9KG59), ureB (Q9KG60), ureA (Q9KG61)
- Haloarcula marismortui (strain ATCC 43049 / DSM 3752 / JCM 8966 / VKM B-1809) (Halobacterium marismortui): ureC (Q75ZQ5), ureB (Q75ZQ6), ureA (Q75ZQ4)
- Haloquadratum walsbyi (strain DSM 16790 / HBSQ001): ureC (Q18EB9), ureB (Q18EC0), ureA (Q18EB8)
- Helicobacter acinonychis (strain Sheeba): ureA (Q17VS7)
- Helicobacter bizzozeronii: ureA (Q8GH98)
- Helicobacter felis: ureA (Q08715)
- Helicobacter felis (strain ATCC 49179 / CCUG 28539 / NCTC 12436 / CS1): ureB (Q08716)
- Helicobacter heilmannii: ureB (P42823), ureA (P42822)
- Helicobacter hepaticus (strain ATCC 51449 / 3B1): ureB (Q93PJ4), ureA (Q93PJ5)
- Helicobacter mustelae: ureB (P50045), ureA (P50044)
- Helicobacter pylori (strain ATCC 700392 / 26695) (Campylobacter pylori): ureB (P69996), ureA (P14916)
- Helicobacter pylori (strain DSM 105292 / G27): ureB (B5Z674)
- Helicobacter pylori (strain HPAG1): ureB (Q1CV82), ureA (Q1CV81)
- Helicobacter pylori (strain J99 / ATCC 700824) (Campylobacter pylori J99): ureB (P69997), ureA (Q9ZMZ4)
- Helicobacter pylori (strain P12): ureB (B6JPH5), ureA (B6JPH6)
- Helicobacter pylori (strain Shi470): ureB (B2UW70), ureA (B2UW71)
- Herpetosiphon aurantiacus (strain ATCC 23779 / DSM 785 / 114-95): ureC (A9AZE6), ureB (A9AZE7), ureA (A9AZE8)
- Jannaschia sp. (strain CCS1): ureC (Q28RJ3), ureB (Q28RJ8), ureA (Q28RK0)
- Janthinobacterium sp. (strain Marseille) (Minibacterium massiliensis): ureC (A6SZ07), ureB (A6SZ06)
- Klebsiella aerogenes (Enterobacter aerogenes): ureC (P18314), ureB (P18315), ureA (P18316)
- Klebsiella pneumoniae: ureA (Q02943)
- Klebsiella pneumoniae subsp. pneumoniae (strain ATCC 700721 / MGH 78578): ureC (A6TE42), ureB (A6TE41), ureA (A6TE40)
- Klebsiella variicola (strain 342) (Klebsiella pneumoniae): ureC (B5XU27), ureB (B5XU28), ureA (B5XU29)
- Kocuria rhizophila (strain ATCC 9341 / DSM 348 / NBRC 103217 / DC2201): ureC (B2GI06), ureB (B2GI07), ureA (B2GI08)
- Lachnoclostridium phytofermentans (strain ATCC 700394 / DSM 18823 / ISDg) (Clostridium phytofermentans): ureC (A9KJR9), ureB (A9KJS0), ureA (A9KJS1)
- Laribacter hongkongensis (strain HLHK9): ureC (C1D5Z8), ureA (C1D5Z6)
- Leptothrix cholodnii (strain ATCC 51168 / LMG 8142 / SP-6) (Leptothrix discophora (strain SP-6)): ureC (B1Y3V1), ureB (B1Y3V2), ureA (B1Y3V4)
- Limosilactobacillus fermentum (Lactobacillus fermentum): ureC (P26929), ureB (P26930), ureA (P26931)
- Lysinibacillus sphaericus (strain C3-41): ureB (B1HZE3), ureA (B1HZE2)
- Magnetococcus marinus (strain ATCC BAA-1437 / JCM 17883 / MC-1): ureC (A0L6F2), ureB (A0L6F1), ureA (A0L6F0)
- Marinobacter nauticus (strain ATCC 700491 / DSM 11845 / VT8) (Marinobacter aquaeolei): ureC (A1U4Z8), ureB (A1U4Z9), ureA (A1U500)
- Marinomonas sp. (strain MWYL1): ureC (A6VTV8), ureB (A6VTV7), ureA (A6VTV6)
- Mesorhizobium japonicum (strain LMG 29417 / CECT 9101 / MAFF 303099) (Mesorhizobium loti (strain MAFF 303099)): ureC (Q98CY9), ureB (Q98CY6), ureA (Q98CY3)
- Methylibium petroleiphilum (strain ATCC BAA-1232 / LMG 22953 / PM1): ureC (A2SDJ0), ureB (A2SDJ1), ureA (A2SDJ2)
- Methylobacillus flagellatus (strain ATCC 51484 / DSM 6875 / VKM B-1610 / KT): ureC (Q1H0F2), ureB (Q1H0F1), ureA (Q1H0F0)
- Methylocella silvestris (strain DSM 15510 / CIP 108128 / LMG 27833 / NCIMB 13906 / BL2): ureC (B8EPU9), ureB (B8EPV0), ureA (B8EPV1)
- Micrococcus luteus (strain ATCC 4698 / DSM 20030 / JCM 1464 / CCM 169 / CCUG 5858 / IAM 1056 / NBRC 3333 / NCIMB 9278 / NCTC 2665 / VKM Ac-2230) (Micrococcus lysodeikticus): ureC (C5C8U3), ureB (C5C8U2), ureA (C5C8U1)
- Microcystis aeruginosa (strain NIES-843 / IAM M-2473): ureC (B0JKA1), ureB (B0JTP2), ureA (B0JTP1)
- Morganella morganii (Proteus morganii): ureC (P17337), ureB (P17338), ureA (P17339)
- Mycobacterium bovis (strain ATCC BAA-935 / AF2122/97): ureC (P0A661), ureB (P0A663), ureA (P0A677)
- Mycobacterium bovis (strain BCG / Pasteur 1173P2): ureC (A1KJR2), ureB (A1KJR1), ureA (A1KJR0)
- Mycobacterium bovis (strain BCG / Tokyo 172 / ATCC 35737 / TMC 1019): ureC (C1APC7), ureB (C1APC6), ureA (C1APC5)
- Mycobacterium marinum (strain ATCC BAA-535 / M): ureC (B2HSZ2), ureB (B2HSZ1)
- Mycobacterium sp. (strain JLS): ureC (A3Q0D5), ureB (A3Q0D6), ureA (A3Q0D7)
- Mycobacterium sp. (strain KMS): ureC (A1UGT5), ureB (A1UGT6), ureA (A1UGT7)
- Mycobacterium sp. (strain MCS): ureC (Q1B872), ureB (Q1B871), ureA (Q1B870)
- Mycobacterium tuberculosis (strain ATCC 25177 / H37Ra): ureC (A5U3L7), ureB (A5U3L6), ureA (A5U3L5)
- Mycobacterium tuberculosis (strain ATCC 25618 / H37Rv): ureC (P9WFF1), ureB (P9WFE9), ureA (P9WFE7)
- Mycobacterium tuberculosis (strain CDC 1551 / Oshkosh): ureC (P9WFF0), ureB (P9WFE8), ureA (P9WFE6)
- Mycobacterium ulcerans (strain Agy99): ureC (A0PSG2), ureB (A0PSG3), ureA (A0PSG4)
- Mycobacteroides abscessus (strain ATCC 19977 / DSM 44196 / CCUG 20993 / CIP 104536 / JCM 13569 / NCTC 13031 / TMC 1543 / L948) (Mycobacterium abscessus): ureC (B1MB85), ureA (B1MB83)
- Mycolicibacterium gilvum (strain PYR-GCK) (Mycobacterium gilvum (strain PYR-GCK)): ureA (A4TAD3)
- Mycolicibacterium smegmatis (strain ATCC 700084 / mc(2)155) (Mycobacterium smegmatis): ureC (A0QYE0), ureA (A0QYE2)
- Mycolicibacterium vanbaalenii (strain DSM 7251 / JCM 13017 / BCRC 16820 / KCTC 9966 / NRRL B-24157 / PYR-1) (Mycobacterium vanbaalenii): ureC (A1T9N4), ureB (A1T9N5), ureA (A1T9N6)
- Natronomonas pharaonis (strain ATCC 35678 / DSM 2160 / CIP 103997 / JCM 8858 / NBRC 14720 / NCIMB 2260 / Gabara) (Halobacterium pharaonis): ureC (Q3IRZ5), ureB (Q3IRZ6), ureA (Q3IRZ4)
- Nitrosococcus oceani (strain ATCC 19707 / BCRC 17464 / JCM 30415 / NCIMB 11848 / C-107): ureC (Q3J770), ureB (Q3J769), ureA (Q3J768)
- Nitrosospira multiformis (strain ATCC 25196 / NCIMB 11849 / C 71): ureC (Q2Y9M7), ureB (Q2Y9M8), ureA (Q2Y9M9)
- Nocardia farcinica (strain IFM 10152): ureC (Q5YWR8), ureB (Q5YWR9), ureA (Q5YWS0)
- Nostoc punctiforme (strain ATCC 29133 / PCC 73102): ureC (B2IT66), ureB (B2IT65), ureA (B2IT64)
- Nostoc sp. (strain PCC 7120 / SAG 25.82 / UTEX 2576): ureC (Q8YQZ0), ureB (Q8YQZ2), ureA (Q8YQZ3)
- Opitutus terrae (strain DSM 11246 / JCM 15787 / PB90-1): ureC (B1ZP06), ureB (B1ZP07), ureA (B1ZP08)
- Oryza sativa subsp. indica (Rice): E0ZS48
- Oryza sativa subsp. japonica (Rice): Os12g0234800 (B9GCH9)
- Paenarthrobacter aurescens (strain TC1): ureC (A1R1C5), ureB (A1R1C4), ureA (A1R1C3)
- Paraburkholderia phymatum (strain DSM 17167 / CIP 108236 / LMG 21445 / STM815) (Burkholderia phymatum): ureB (B2JF66), ureA (B2JF65)
- Paraburkholderia phytofirmans (strain DSM 17436 / LMG 22146 / PsJN) (Burkholderia phytofirmans): ureB (B2T0P6), ureA (B2T0P7)
- Paraburkholderia xenovorans (strain LB400): ureB (Q144E3), ureA (Q144E2)
- Paracidovorax citrulli (strain AAC00-1) (Acidovorax citrulli): ureC (A1TSZ6), ureB (A1TSZ5), ureA (A1TSZ3)
- Paracoccus denitrificans (strain Pd 1222): ureC (A1B1B9), ureA (A1B1C2)
- Parafrankia sp. (strain EAN1pec): ureC (A8L7B0)
- Parasynechococcus marenigrum (strain WH8102): ureC (Q7U3I3), ureB (Q7U3I4), ureA (Q7U3I5)
- Photobacterium damselae subsp. damselae (Listonella damsela): ureC (P50046)
- Photorhabdus laumondii subsp. laumondii (strain DSM 15139 / CIP 105565 / TT01) (Photorhabdus luminescens subsp. laumondii): ureC (Q7N4Y7), ureB (Q7N4Y8), ureA (Q7N4Y9)
- Picosynechococcus sp. (strain ATCC 27264 / PCC 7002 / PR-6) (Agmenellum quadruplicatum): ureA (B1XLM3)
- Polaromonas naphthalenivorans (strain CJ2): ureC (A1VKW3), ureB (A1VKW4), ureA (A1VKW6)
- Polaromonas sp. (strain JS666 / ATCC BAA-500): ureC (Q12DU3), ureB (Q12DU2), ureA (Q12DU1)
- Polynucleobacter asymbioticus (strain DSM 18221 / CIP 109841 / QLW-P1DMWA-1) (Polynucleobacter necessarius subsp. asymbioticus): ureC (A4SY44), ureA (A4SY47)
- Prochlorococcus marinus (strain AS9601): ureC (A2BQW8), ureB (A2BQW7), ureA (A2BQW6)
- Prochlorococcus marinus (strain MIT 9215): ureC (A8G4K9), ureB (A8G4K8), ureA (A8G4K7)
- Prochlorococcus marinus (strain MIT 9301): ureC (A3PCP1), ureB (A3PCP0), ureA (A3PCN9)
- Prochlorococcus marinus (strain MIT 9303): ureC (A2CE01), ureB (A2CE00), ureA (A2CDZ9)
- Prochlorococcus marinus (strain MIT 9312): ureC (Q31B49), ureB (Q31B50), ureA (Q31B51)
- Prochlorococcus marinus (strain MIT 9313): ureC (Q7V3V2), ureB (Q7V3V3), ureA (Q7V3V4)
- Prochlorococcus marinus (strain NATL1A): ureC (A2C4S2), ureB (A2C4S1), ureA (A2C4S0)
- Prochlorococcus marinus (strain NATL2A): ureC (Q46IY3), ureB (Q46IY4), ureA (Q46IY5)
- Prochlorococcus marinus subsp. pastoris (strain CCMP1986 / NIES-2087 / MED4): ureC (Q7V1B6), ureB (Q7V1B5), ureA (Q7V1B4)
- Prochlorococcus marinus subsp. pastoris (strain PCC 9511): ureC (Q9L644), ureA (Q9L642)
- Proteus hauseri: ureC (P16122), ureB (P16123), ureA (P16124)
- Proteus mirabilis (strain HI4320): ureC (P17086), ureB (P17087), ureA (P17088)
- Pseudarthrobacter chlorophenolicus (strain ATCC 700700 / DSM 12829 / CIP 107037 / JCM 12360 / KCTC 9906 / NCIMB 13794 / A6) (Arthrobacter chlorophenolicus): ureC (B8HA07), ureB (B8HA06), ureA (B8HA05)
- Pseudoalteromonas translucida (strain TAC 125): ureC (Q3IH68), ureB (Q3IH69), ureA (Q3IH70)
- Pseudomonas aeruginosa (strain ATCC 15692 / DSM 22644 / CIP 104116 / JCM 14847 / LMG 12228 / 1C / PRS 101 / PAO1): ureC (Q9HUU5), ureB (Q9HUU6), ureA (Q9HUU8)
- Pseudomonas aeruginosa (strain LESB58): ureB (B7V1T0), ureA (B7V1S8)
- Pseudomonas aeruginosa (strain UCBPP-PA14): ureB (Q02FF2), ureA (Q02FF4)
- Pseudomonas entomophila (strain DSM 28517 / CCUG 61470 / CECT 7985 / L48): ureC (Q1IBP0), ureB (Q1IBP1), ureA (Q1IBP2)
- Pseudomonas fluorescens (strain ATCC BAA-477 / NRRL B-23932 / Pf-5): ureC (Q4KJ10), ureB (Q4KJ09), ureA (Q4KJ06)
- Pseudomonas fluorescens (strain Pf0-1): ureC (Q3KIT2), ureB (Q3KIT1), ureA (Q3KIS8)
- Pseudomonas fluorescens (strain SBW25): ureB (C3K5A2), ureA (C3K5A5)
- Pseudomonas paraeruginosa (strain DSM 24068 / PA7) (Pseudomonas aeruginosa (strain PA7)): ureB (A6VCX4), ureA (A6VCX2)
- Pseudomonas putida (strain ATCC 47054 / DSM 6125 / CFBP 8728 / NCIMB 11950 / KT2440): ureC (Q88J04), ureB (Q88J05), ureA (Q88J06)
- Pseudomonas putida (strain ATCC 700007 / DSM 6899 / JCM 31910 / BCRC 17059 / LMG 24140 / F1): ureC (A5W4B6), ureA (A5W4B8)
- Pseudomonas putida (strain GB-1): ureC (B0KUZ7), ureB (B0KUZ8), ureA (B0KUZ9)
- Pseudomonas putida (strain W619): ureC (B1J815), ureB (B1J814), ureA (B1J813)
- Pseudomonas savastanoi pv. phaseolicola (strain 1448A / Race 6) (Pseudomonas syringae pv. phaseolicola (strain 1448A / Race 6)): ureC (Q48DE6), ureB (Q48DE7), ureA (Q48DF0)
- Pseudomonas syringae pv. syringae (strain B728a): ureC1 (Q4ZUD2), ureC2 (Q4ZN06), ureAB (Q4ZUD1), ureB (Q4ZN07), ureA (Q4ZN10)
- Pseudomonas syringae pv. tomato (strain ATCC BAA-871 / DC3000): ureC (Q87VP0), ureAB (Q883F3), ureB (Q87VP1), ureA (Q87VP4)
- Psychrobacter cryohalolentis (strain ATCC BAA-1226 / DSM 17306 / VKM B-2378 / K5): ureC1 (Q1QCE0), ureC2 (Q1QC36), ureB (Q1QCE1), ureA1 (Q1QCE2), ureA2 (Q1QC34)
- Psychromonas ingrahamii (strain DSM 17664 / CCUG 51855 / 37): ureC (A1SYY1), ureB (A1SYY0), ureA (A1SYX9)
- Ralstonia nicotianae (strain ATCC BAA-1114 / GMI1000) (Ralstonia solanacearum): ureC (Q8XXT1), ureB (Q8XXT0), ureA (Q8XXS8)
- Ralstonia pickettii (strain 12J): ureB (B2U7N2), ureA (B2U7N4)
- Rhizobium etli (strain ATCC 51251 / DSM 11541 / JCM 21823 / NBRC 15573 / CFN 42): ureC (Q2K517), ureB (Q2K514), ureA (Q2K512)
- Rhizobium etli (strain CIAT 652): ureC (B3PXB3), ureB (B3PXB6), ureA (B3PXB8)
- Rhizobium johnstonii (strain DSM 114642 / LMG 32736 / 3841) (Rhizobium leguminosarum bv. viciae): ureC (Q1MCV9), ureB (Q1MCV6), ureA (Q1MCV5)
- Rhizobium leguminosarum bv. trifolii (strain WSM2304): ureC (B5ZMP0), ureB (B5ZMP3), ureA (B5ZMP5)
- Rhizobium leguminosarum bv. viciae: ureA (Q8RPY7)
- Rhizobium meliloti (strain 1021) (Ensifer meliloti) (Sinorhizobium meliloti): ureC (P42885), ureB (P42886), ureA (P42887)
- Rhizobium rhizogenes (strain K84 / ATCC BAA-868) (Agrobacterium radiobacter): ureC (B9J8M3), ureB (B9J8M5), ureA (B9J8M6)
- Rhodobacter capsulatus (Rhodopseudomonas capsulata): ureA (Q9AQT6)
- Rhodococcus jostii (strain RHA1): ureC (Q0S4S7), ureB (Q0S4S8), ureA (Q0S4S9)
- Rhodococcus opacus (strain B4): ureC (C1AXZ2), ureB (C1AXZ1), ureA (C1AXZ0)
- Rhodopseudomonas palustris (strain ATCC BAA-98 / CGA009): ureC (Q6N3N3), ureB (Q6N3N1), ureA (Q6N3N0)
- Rhodopseudomonas palustris (strain BisA53): ureC (Q07K73), ureB (Q07K71), ureA (Q07K70)
- Rhodopseudomonas palustris (strain BisB18): ureC (Q210F9), ureB (Q210F6), ureA (Q210F5)
- Rhodopseudomonas palustris (strain BisB5): ureC (Q133L6), ureB (Q133L3), ureA (Q133L2)
- Rhodopseudomonas palustris (strain HaA2): ureC (Q2IZ49), ureB (Q2IZ51), ureA (Q2IZ52)
- Rhodopseudomonas palustris (strain TIE-1): ureC (B3QGK1), ureB (B3QGK3), ureA (B3QGK4)
- Roseobacter denitrificans (strain ATCC 33942 / OCh 114) (Erythrobacter sp. (strain OCh 114)) (Roseobacter denitrificans): ureC (Q161S8), ureB (Q161T1), ureA (Q161T2)
- Ruegeria pomeroyi (strain ATCC 700808 / DSM 15171 / DSS-3) (Silicibacter pomeroyi): ureC (Q5LSQ2), ureB (Q5LSQ3), ureA (Q5LSQ4)
- Ruegeria sp. (strain TM1040) (Silicibacter sp.): ureC (Q1GJP8), ureB (Q1GJP7), ureA (Q1GJP6)
- Saccharophagus degradans (strain 2-40 / ATCC 43961 / DSM 17024): ureC (Q21P94), ureB (Q21P95), ureA (Q21P96)
- Saccharopolyspora erythraea (strain ATCC 11635 / DSM 40517 / JCM 4748 / NBRC 13426 / NCIMB 8594 / NRRL 2338): ureB (A4F7F6), ureA (A4F7F5)
- Schizosaccharomyces pombe (strain 972 / ATCC 24843) (Fission yeast): ure1 (O00084)
- Shewanella halifaxensis (strain HAW-EB4): ureC (B0TT71), ureB (B0TT70), ureA (B0TT69)
- Sinorhizobium fredii (strain NBRC 101917 / NGR234): ureC (C3MGI5), ureB (C3MGX4), ureA (C3MGX6)
- Sinorhizobium medicae (strain WSM419) (Ensifer medicae): ureC (A6UC35), ureB (A6UC38), ureA (A6UC40)
- Sorangium cellulosum (strain So ce56) (Polyangium cellulosum (strain So ce56)): ureC (A9GP84)
- Sporosarcina pasteurii (Bacillus pasteurii): ureC (P41020), ureB (P41021), ureA (P41022)
- Staphylococcus aureus (strain COL): ureC (Q5HDR8), ureB (Q5HDR9), ureA (Q5HDS0)
- Staphylococcus aureus (strain JH1): ureC (A6U414), ureB (A6U413), ureA (A6U412)
- Staphylococcus aureus (strain JH9): ureC (A5IV71), ureB (A5IV70), ureA (A5IV69)
- Staphylococcus aureus (strain MRSA252): ureC (Q6GEE4), ureB (Q6GEE5), ureA (Q6GEE6)
- Staphylococcus aureus (strain MSSA476): ureC (Q6G732), ureB (Q6G733), ureA (Q6G734)
- Staphylococcus aureus (strain MW2): ureC (P67405), ureB (Q8NV90), ureA (P67720)
- Staphylococcus aureus (strain Mu3 / ATCC 700698): ureC (A7X5M3), ureB (A7X5M0), ureA (A7X5L9)
- Staphylococcus aureus (strain Mu50 / ATCC 700699): ureC (P67403), ureB (P67406), ureA (P67718)
- Staphylococcus aureus (strain N315): ureC (P67404), ureB (P67407), ureA (P67719)
- Staphylococcus aureus (strain NCTC 8325 / PS 47): ureC (Q2G2K5), ureB (Q2G2K6), ureA (Q2FVW5)
- Staphylococcus aureus (strain Newman): ureC (A6QJD0), ureB (A6QJC9), ureA (A6QJC8)
- Staphylococcus aureus (strain USA300 / TCH1516): ureC (A8Z387), ureB (A8Z386), ureA (A8Z385)
- Staphylococcus aureus (strain USA300): ureC (Q2FEK3), ureB (Q2FEK4), ureA (Q2FEK5)
- Staphylococcus aureus (strain bovine RF122 / ET3-1): ureC (Q2YYQ6), ureB (Q2YYQ7), ureA (Q2YYQ8)
- Staphylococcus carnosus (strain TM300): ureC (B9DLY0), ureB (B9DLX9), ureA (B9DLX8)
- Staphylococcus epidermidis (strain ATCC 12228 / FDA PCI 1200): ureC (Q8CNC9), ureB (Q8CND0), ureA (Q8CND1)
- Staphylococcus epidermidis (strain ATCC 35984 / DSM 28319 / BCRC 17069 / CCUG 31568 / BM 3577 / RP62A): ureC (Q5HLW1), ureB (Q5HLW2), ureA (Q5HLW3)
- Staphylococcus saprophyticus subsp. saprophyticus (strain ATCC 15305 / DSM 20229 / NCIMB 8711 / NCTC 7292 / S-41): ureC (Q4A0J5), ureB (Q4A0J4), ureA (Q4A0J3)
- Staphylococcus xylosus: ureC (P42873), ureB (P42874), ureA (P42875)
- Streptococcus salivarius (strain 57.I): ureC (P50047), ureB (Q55054), ureA (Q55053)
- Streptococcus thermophilus: ureA (Q83U21)
- Streptococcus thermophilus (strain ATCC BAA-250 / LMG 18311): ureC (Q5M607), ureB (Q5M608), ureA (Q5M609)
- Streptococcus thermophilus (strain ATCC BAA-491 / LMD-9): ureC (Q03ME3), ureB (Q03ME4), ureA (Q03ME5)
- Streptococcus thermophilus (strain CNRZ 1066): ureC (Q5M1G6), ureB (Q5M1G7), ureA (Q5M1G8)
- Streptomyces avermitilis (strain ATCC 31267 / DSM 46492 / JCM 5070 / NBRC 14893 / NCIMB 12804 / NRRL 8165 / MA-4680): ureC1 (Q82JN9), ureC2 (Q826R9), ureAB (Q82JN8), ureB (Q826S0), ureA (Q826S1)
- Streptomyces coelicolor (strain ATCC BAA-471 / A3(2) / M145): ureC1 (Q9FCD3), ureC2 (O86508), ureAB (O86507), ureB (Q9FCD2), ureA (Q9FCD1)
- Streptomyces griseus subsp. griseus (strain JCM 4626 / CBS 651.72 / NBRC 13350 / KCC S-0626 / ISP 5235): ureB (B1W5G8), ureA (B1W5G7)
- Stutzerimonas stutzeri (strain A1501) (Pseudomonas stutzeri): ureB (A4VQV0), ureA (A4VQU9)
- Sulfurisphaera tokodaii (strain DSM 16993 / JCM 10545 / NBRC 100140 / 7) (Sulfolobus tokodaii): ureC (Q972W0), ureAB (Q972V9)
- Synechococcus sp. (strain CC9311): ureC (Q0I656), ureB (Q0I657), ureA (Q0I658)
- Synechococcus sp. (strain CC9605): ureC (Q3AGD0), ureB (Q3AGD1), ureA (Q3AGD2)
- Synechococcus sp. (strain CC9902): ureC (Q3AVR1), ureB (Q3AVR2), ureA (Q3AVR3)
- Synechococcus sp. (strain JA-2-3B'a(2-13)) (Cyanobacteria bacterium Yellowstone B-Prime): ureC (Q2JQ88), ureA (Q2JJ72)
- Synechococcus sp. (strain JA-3-3Ab) (Cyanobacteria bacterium Yellowstone A-Prime): ureC (Q2JWP0)
- Synechococcus sp. (strain RCC307): ureC (A5GWV7), ureB (A5GWV6), ureA (A5GWV5)
- Synechococcus sp. (strain WH7805): ureC (O87402), ureB (O87401), ureA (O87400)
- Synechocystis sp. (strain ATCC 27184 / PCC 6803 / Kazusa): ureC (P73061), ureB (P74386), ureA (P73796)
- Teredinibacter turnerae (strain ATCC 39867 / T7901): ureC (C5BUN9), ureB (C5BUP0), ureA (C6AR50)
- Thermosynechococcus vestitus (strain NIES-2133 / IAM M-273 / BP-1): ureC (Q8DMV6), ureB (Q8DLZ6), ureA (Q8DK85)
- Thioalkalivibrio sulfidiphilus (strain HL-EbGR7): ureB (B8GQ25), ureA (B8GQ24)
- Tolumonas auensis (strain DSM 9187 / NBRC 110442 / TA 4): ureC (C4LF63), ureB (C4LF64), ureA (C4LF65)
- Trichodesmium erythraeum (strain IMS101): ureC (Q117Z3), ureB (Q117Z8), ureA (Q117Z9)
- Trichormus variabilis (strain ATCC 29413 / PCC 7937) (Anabaena variabilis): ureC (Q3M712), ureB (Q3M710), ureA (Q3M709)
- Ureaplasma parvum serovar 3 (strain ATCC 27815 / 27 / NCTC 11736): ureC (B1AJ73), ureB (B1AJ74), ureA (B1AJ75)
- Ureaplasma parvum serovar 3 (strain ATCC 700970): ureC (P0C7K7), ureB (P0C7K8), ureA (P0C7K9)
- Ureaplasma urealyticum (Ureaplasma urealyticum biotype 2): ureC (P0CB00), ureB (P0CB01), ureA (P0CB02)
- Ureaplasma urealyticum serovar 10 (strain ATCC 33699 / Western): ureC (B5ZBS9), ureB (B5ZBT0), ureA (B5ZBT1)
- Variovorax paradoxus (strain S110): ureC (C5CY00), ureB (C5CXZ9), ureA (C5CXZ7)
- Verminephrobacter eiseniae (strain EF01-2): ureC (A1WIM3), ureB (A1WIM4), ureA (A1WIM6)
- Vibrio parahaemolyticus: ureA (Q9FAS7)
- Yersinia aldovae: ureA (Q6UR86)
- Yersinia bercovieri: ureA (Q6UR78)
- Yersinia enterocolitica: ureC (P31494), ureB (P31495), ureA (P31496)
- Yersinia enterocolitica serotype O:8 / biotype 1B (strain NCTC 13174 / 8081): ureC (A1JKD9), ureB (A1JKD8), ureA (A1JKD7)
- Yersinia frederiksenii: ureA (Q6UR70)
- Yersinia intermedia: ureA (Q6UR62)
- Yersinia kristensenii: ureA (Q6UR53)
- Yersinia mollaretii: ureA (Q6UR44)
- Yersinia pestis: ureC (Q9ZFR9), ureB (P69990), ureA (P69994)
- Yersinia pestis (strain Pestoides F): ureC (A4TL32), ureA (A4TL34)
- Yersinia pestis bv. Antiqua (strain Angola): ureC (A9R3V0)
- Yersinia pestis bv. Antiqua (strain Antiqua): ureC (Q1C5B3), ureA (Q1C5B5)
- Yersinia pestis bv. Antiqua (strain Nepal516): ureC (Q1CKJ9), ureA (Q1CKK1)
- Yersinia pseudotuberculosis serotype I (strain IP32953): ureC (P52313), ureB (P69991), ureA (P69995)
- Yersinia pseudotuberculosis serotype IB (strain PB1/+): ureC (B2KAA4), ureA (B2KAA6)
- Yersinia pseudotuberculosis serotype O:1b (strain IP 31758): ureC (A7FFN2), ureB (A7FFN1), ureA (A7FFN0)
- Yersinia pseudotuberculosis serotype O:3 (strain YPIII): ureC (B1JR71), ureA (B1JR69)
- Yersinia rohdei: ureA (Q6UR35)
